Sphingomyelins (cpd28189) in ModelSEED biochemistry

formula C9H19N2O6PR2, charge 0; SMILES *C(=O)N[C@@H](COP(=O)([O-])OCC[N+](C)(C)C)[C@@H](*)O

Synonyms: a ceramide phosphorylcholine

MetaCyc Ceramide-Phosphocholines, Sphingomyelins

Formed in:
- Lecithin + Ceramides <=> 1,2-Diacyl-sn-glycerol + Sphingomyelins (rxn17724, EC 2.7.8.27)
- CDPcholine + Ceramides <=> CMP + H+ + Sphingomyelins (rxn19283, EC 2.7.8.3)
- H2O [inside] + ATP [inside] + Sphingomyelins [inside] => ADP [inside] + Phosphate [inside] + H+ [inside] + Sphingomyelins [outside] (rxn58517)
Consumed in:
- H2O + Sphingomyelins <=> Sphingosyl-phosphocholine + Fatty-Acids (rxn22785, EC 3.5.1.109)
- H2O + Sphingomyelins <=> H+ + Choline + Ceramide phosphate (rxn27210, EC 3.1.4.41)
- H2O + Sphingomyelins <=> H+ + Phosphocholine + Ceramides (rxn27211, EC 3.1.4.12)